Biotin biosynthesis in Helicobacter pylori (strain ATCC 700392 / 26695) (Campylobacter pylori)

Class: Cofactor biosynthesis

Member: 8-amino-7-oxononanoate synthase, gene HP_0598, UniProt O25320, EC 2.3.1.47
  6-carboxyhexanoyl-[ACP] + L-alanine + H(+) = (8S)-8-amino-7-oxononanoate + holo-[ACP] + CO2 [RHEA:42288]
  Cofactors: pyridoxal 5'-phosphate
  Function: Catalyzes the decarboxylative condensation of pimeloyl-[acyl-carrier protein] and L-alanine to produce 8-amino-7-oxononanoate (AON), [acyl-carrier protein], and carbon dioxide.

Sub-pathway: 7,8-diaminononanoate from 8-amino-7-oxononanoate (SAM route)
Step 1 of 1: Adenosylmethionine-8-amino-7-oxononanoate aminotransferase, gene bioA (HP_0976), UniProt O25627, EC 2.6.1.62
  (8S)-8-amino-7-oxononanoate + S-adenosyl-L-methionine = S-adenosyl-4-methylsulfanyl-2-oxobutanoate + (7R,8S)-7,8-diammoniononanoate [RHEA:16861]
  Cofactors: pyridoxal 5'-phosphate
  Location: Cytoplasm
  Evidence for the pathway: by sequence model

Sub-pathway: biotin from 7,8-diaminononanoate
Step 1 of 2: ATP-dependent dethiobiotin synthetase BioD, gene bioD (HP_0029), UniProt O24872, EC 6.3.3.3
  (7R,8S)-7,8-diammoniononanoate + CO2 + ATP = (4R,5S)-dethiobiotin + ADP + phosphate + 3 H(+) [RHEA:15805]
  Cofactors: Mg(2+)
  Location: Cytoplasm
  Evidence for the pathway: by sequence model
Step 2 of 2: Biotin synthase, gene bioB (HP_1406), UniProt O25956, EC 2.8.1.6
  (4R,5S)-dethiobiotin + (sulfur carrier)-SH + 2 reduced [2Fe-2S]-[ferredoxin] + 2 S-adenosyl-L-methionine = (sulfur carrier)-H + biotin + 2 5'-deoxyadenosine + 2 L-methionine + 2 oxidized [2Fe-2S]-[ferredoxin] [RHEA:22060]
  Cofactors: [4Fe-4S] cluster, [2Fe-2S] cluster
  Function: Catalyzes the conversion of dethiobiotin (DTB) to biotin by the insertion of a sulfur atom into dethiobiotin via a radical-based mechanism.
  Evidence for the pathway: by sequence model
